RAB11A (Homo sapiens): relations recorded in Comparative Toxicogenomics Database

RAB11A is affected by 5-fluorouracil [PMID 17039268]; Gold [PMID 25523186]; Lactic Acid [PMID 30851411]; N-methyl-4-phenylpyridinium [PMID 12710931]; Zinc deficiency [PMID 22171008]; aflatoxin B1 [PMID 30157460]; all-trans-retinoic acid [PMID 33167477]; atrazine [PMID 22378314]; bisphenol A [PMID 29275510]; caffeine [PMID 35688186]; doxorubicin [PMID 29803840]; melittin [PMID 22683840]; methylparaben [PMID 31745603].